STX11
Organism: Homo sapiens

Complexes listed under this subunit:
- FHL4/STX11-ACT complex: STX11, FHL5 [CORUM, Compleat; PMID 11046156]